Nimodipine Action Pathway
Source: PathBank, through Pathway Commons. Organism: Homo sapiens.
These relations were computed from reaction records, so a cited paper may support only one of the underlying steps.

Binary relations derived from the pathway's reactions:
Each of ABCC8, ABCC9, KCNA5, KCND3, KCNE1, KCNE2, KCNH2, KCNIP2, KCNJ11, KCNJ2, KCNJ3, KCNJ4, KCNJ5, KCNJ8, KCNK1, KCNQ1 catalyses a step that precedes the step catalysed by ATP1A1, ATP1A2, ATP1A3, ATP1A4, ATP1B1, ATP1B2, ATP1B3, FXYD2 [PMID 2430951, 2477373, 2559024, 2838329, 8798450, 8918259 and 64 more]; HCN4.
Each of ALG10B, SNTA1, SNTB1, SNTB2 catalyses a step that precedes the step catalysed by ATP1A1, ATP1A2, ATP1A3, ATP1A4, ATP1B1, ATP1B2, ATP1B3, FXYD2, HCN4.
Each of ATP1A1, ATP1A2, ATP1A3, ATP1A4, ATP1B1, ATP1B2, ATP1B3, FXYD2 catalyses a step that precedes the step catalysed by ABCC8, ABCC9, KCNA5, KCND3, KCNE1, KCNE2, KCNH2, KCNIP2, KCNJ11, KCNJ2, KCNJ3, KCNJ4, KCNJ5, KCNJ8, KCNK1, KCNQ1 [PMID 2430951, 2477373, 2559024, 2838329, 8798450, 8918259 and 64 more]; ALG10B, SNTA1, SNTB1, SNTB2; DLG1, SCN5A, SCNN1A, SCNN1B, SCNN1D, SCNN1G [PMID 1309946, 1325650, 2430951, 2477373, 2559024, 2838329 and 51 more]; SLC8A1 [PMID 1374913, 2430951, 2477373, 2559024, 2838329, 8021246 and 12 more].
Each of CACNA1C, CACNA2D2, CACNB1, TRPV5 catalyses a step that precedes the step catalysed by RYR2; SLC8A1 [PMID 1309948, 1374913, 2457808, 2844759, 5961668, 6218823 and 54 more].
Each of CACNA1G, CACNA1H catalyses a step that precedes the step catalysed by RYR2, SLC8A1.
Each of DLG1, SCN5A, SCNN1A, SCNN1B, SCNN1D, SCNN1G catalyses a step that precedes the step catalysed by ATP1A1, ATP1A2, ATP1A3, ATP1A4, ATP1B1, ATP1B2, ATP1B3, FXYD2 [PMID 1309946, 1325650, 2430951, 2477373, 2559024, 2838329 and 51 more]; HCN4.
HCN4 catalyses a step that precedes the step catalysed by ABCC8, ALG10B, DLG1, KCNA5, KCND3, KCNE1, KCNE2, KCNH2, KCNIP2, KCNJ2, KCNJ3, KCNJ4, KCNJ5, KCNJ8, KCNK1, KCNQ1, SCN5A, SCNN1A, SCNN1B, SCNN1D, SCNN1G, SLC8A1, SNTA1, SNTB1, SNTB2; ABCC9, KCNJ11 [PMID 9023774, 9230439, 9452476, 9831708, 10025409, 10219239 and 55 more].
SLC8A1 catalyses a step that precedes the step catalysed by ATP1A1, ATP1A2, ATP1A3, ATP1A4, ATP1B1, ATP1B2, ATP1B3, FXYD2 [PMID 1374913, 2430951, 2477373, 2559024, 2838329, 8021246 and 12 more]; CACNA1C, CACNA2D2, CACNB1, TRPV5 [PMID 1309948, 1374913, 2457808, 2844759, 5961668, 6218823 and 54 more]; CACNA1G, CACNA1H, HCN4.
Each of ABCC8, ABCC9, KCNA5, KCND3, KCNE1, KCNE2, KCNH2, KCNIP2, KCNJ11, KCNJ2, KCNJ3, KCNJ4, KCNJ5, KCNJ8, KCNK1, KCNQ1 controls transport of the chemical potassium(1+) [PMID 9023774, 9230439, 9452476, 9831708, 10025409, 10219239 and 51 more].
Each of ALG10B, DLG1 controls transport of the chemical potassium(1+).
Each of ATP1A1, ATP1A2, ATP1A3, ATP1A4, ATP1B1, ATP1B2, ATP1B3 controls transport of the chemical sodium(1+) [PMID 2430951, 2477373, 2559024, 2838329, 8798450, 8918259 and 7 more]; potassium(1+) [PMID 2430951, 2477373, 2559024, 2838329, 8798450, 8833915 and 10 more].
Each of CACNA1C, CACNA2D2 controls transport of the chemical calcium(2+) [PMID 1309948, 2457808, 2844759, 5961668, 6218823, 7641683 and 63 more].
Each of CACNA1G, CACNA1H controls transport of the chemical calcium(2+).
Each of CACNB1, TRPV5 controls transport of the chemical calcium(2+) [PMID 1309948, 2457808, 2844759, 5961668, 6218823, 8107964 and 49 more].
FXYD2 controls transport of the chemical potassium(1+), sodium(1+) [PMID 2430951, 2477373, 2559024, 2838329, 8798450, 8918259 and 7 more].
HCN4 controls transport of the chemical sodium(1+); potassium(1+) [PMID 9023774, 9230439, 9452476, 9831708, 10025409, 10219239 and 51 more].
RYR2 controls transport of the chemical calcium(2+) [PMID 2298749, 2321095, 2536303, 7588753, 8809036, 9395096 and 10 more].
Each of SCN5A, SCNN1A, SCNN1B, SCNN1D, SCNN1G controls transport of the chemical sodium(1+) [PMID 1309946, 1325650, 7720699, 8626462, 8987816, 9037075 and 38 more].
SLC8A1 controls transport of the chemical calcium(2+), sodium(1+) [PMID 1374913, 8021246, 12406570, 20298697, 26421717].
Each of SNTA1, SNTB1, SNTB2 controls transport of the chemical sodium(1+).
Found in complexes with one another: ATP1A1, ATP1A2, ATP1A3, ATP1A4, ATP1B1, ATP1B2, ATP1B3, FXYD2 [PMID 14681455, 18075585, 19542013, 21228272, 25772291, 35803952 and 1 more].
Found in complexes with one another: ABCC8, ABCC9, KCNJ11, KCNJ8 [PMID 9182806, 9382894, 9488482, 9831708, 10194514, 14681455 and 6 more].
Found in complexes with one another: SCN5A, SNTA1, SNTB1, SNTB2 [PMID 14681455, 19899002, 29068540].
Found in complexes with one another: ALG10B, KCNE2, KCNH2 [PMID 10219239, 14681455].
Found in complexes with one another: CACNA1C, CACNA2D2, CACNB1.
Found in complexes with one another: CACNA1G, CACNA1H.
Found in complexes with one another: DLG1, KCNA5.
Found in complexes with one another: KCND3, KCNIP2.
Found in complexes with one another: KCNE1, KCNQ1 [PMID 12623297, 14681455, 20974964, 25037568].
Found in complexes with one another: KCNJ2, KCNJ4.
Found in complexes with one another: KCNJ3, KCNJ5 [PMID 9478984, 9765280, 14681455].
Found in complexes with one another: TPM1, TPM2.

Genes (45): ABCC8, ABCC9, ALG10B, ATP1A1, ATP1A2, ATP1A3, ATP1A4, ATP1B1, ATP1B2, ATP1B3, CACNA1C, CACNA1G, CACNA1H, CACNA2D2, CACNB1, DLG1, FXYD2, HCN4, KCNA5, KCND3, KCNE1, KCNE2, KCNH2, KCNIP2, KCNJ11, KCNJ2, KCNJ3, KCNJ4, KCNJ5, KCNJ8, KCNK1, KCNQ1, RYR2, SCN5A, SCNN1A, SCNN1B, SCNN1D, SCNN1G, SLC8A1, SNTA1, SNTB1, SNTB2, TPM1, TPM2, TRPV5
Small molecules (3): calcium(2+); potassium(1+); sodium(1+)